# References for The Erwinia Phage Phi-Ea1h Holin (EPPE-Hol) Family (TC 1.E.58)

Kim, W.S. and K. Geider. (2000). Characterization of a Viral EPS-Depolymerase, a Potential Tool for Control of Fire Blight. Phytopathology 90: 1263-1268.